References for The T4 Immunity (T4 Imm) Family (TC 1.E.9)
=========================================================

Labrie, S.J., J.E. Samson, and S. Moineau. (2010). Bacteriophage resistance mechanisms. Nat. Rev. Microbiol. 8: 317-327.
Lu, M.J. and U. Henning. (1989). The immunity (imm) gene of Escherichia coli bacteriophage T4. J. Virol. 63: 3472-3478.
Lu, M.J., Y.D. Stierhof, and U. Henning. (1993). Location and unusual membrane topology of the immunity protein of the Escherichia coli phage T4. J. Virol. 67: 4905-4913.
Young, R. and U. Bläsi. (1995). Holins: form and function in bacteriophage lysis. FEMS Microbiol. Rev. 17: 191-205.